Pathway figure: Pattern recognition receptors and inflammasome sensing mechanism during influenza A virus (IAV) infection
Paper: How the Respiratory Epithelium Senses and Reacts to Influenza Virus. Kambez H. Benam, et al. Am J Respir Cell Mol Biol. 2019 Mar;60(3):259-268. PMC6943877, Figure 1
Candidate Homo sapiens genes, from OCR of the figure and alias matching: IL1B, TLR3, MYD88, NLRP3, TLR7, MAVS, STAT1, STAT2, IRF9

Caption: Overview of pattern recognition receptors and inflammasome sensing mechanism during influenza A virus (IAV) infection. IAV infects cells by binding of the virion surface glycoprotein hemagglutinin to sialic acid that is expressed by a cell surface receptor and then is endocytosed. The viral hemagglutinin fuses with the endosomal membrane; the virion particle unravels; and the viral RNA is released into the cytoplasm. TLR3 and TLR7 sense viral double-stranded RNA and single-stranded RNA (ssRNA), respectively, within the endosome, whereas retinoic acid–inducible gene 1–like receptors (RIG-I and MDA5) recognize cytosolic ssRNA or viral RNA containing 5′-triphosphate. Via their C-terminal caspase-recruitment domains, RIG-I and MDA5 attach to the signaling adaptor protein (MAVS, found in the mitochondria), causing activation of IRFs and NF-κB and transcription of proforms of IL-1β, IL-18, caspase 1, and the types I and III IFNs. As a result of IRF and NF-κB activation (also acting as signal 1 of the inflammasome pathway), other components essential to formation of the inflammasome complex, such as ASC and NLRP3, are upregulated. NLRP3 forms one of the inflammasome second signal receptors, and when activated (e.g., when sensing ssRNA from IAV and IAV-associated DAMPs), it nucleates ASC, which bridges the inflammasome sensor to oligomerize pro–caspase 1, causing caspase 1 activation. Active caspase 1 cleaves the pro–IL-1β and pro–IL-18 proteins, generating the biologically active cytokines IL-1β and IL-18. ASC = apoptotic speck protein containing a C-terminal caspase recruitment domain; DAMPs = damage-associated molecular patterns; IFNAR = IFN-αβ receptor; IRF3/7 = IFN-regulatory factor 3/7; ISGs = IFN-stimulated genes; MAVS = mitochondrial antiviral signaling protein; MDA5 = melanoma differentiation-associated protein 5; MyD88 = myeloid differentiation primary response 88; NLR = nucleotide-binding oligomerization domain-like receptor; NLRP3 = NACHT, LRR and PYD domains-containing protein 3; RIG-I = retinoic acid-inducible gene 1; STAT1/2 = signal transducer and activator of transcription 1/2; TLR = Toll-like receptor; TRIF = Toll/IL-1 receptor domain-containing adapter-inducing IFN-β. Adapted by permission from Reference .
